O(2)-vinyl-1-(pyrrolidin-1-yl)diazen-1-ium-1,2-diolate
Mus musculus, Comparative Toxicogenomics Database, MeSH C107010

Interactions in context:
- O(2)-vinyl-1-(pyrrolidin-1-yl)diazen-1-ium-1,2-diolate inhibits the reaction [1-Naphthylisothiocyanate results in increased expression of ABCB4 mRNA] (PMID 15913567)
- O(2)-vinyl-1-(pyrrolidin-1-yl)diazen-1-ium-1,2-diolate inhibits the reaction [1-Naphthylisothiocyanate results in increased expression of BAX mRNA] (PMID 15913567)
- O(2)-vinyl-1-(pyrrolidin-1-yl)diazen-1-ium-1,2-diolate inhibits the reaction [Acetaminophen results in increased expression of BAX mRNA] (PMID 12540782)
- O(2)-vinyl-1-(pyrrolidin-1-yl)diazen-1-ium-1,2-diolate inhibits the reaction [Acetaminophen results in increased expression of BCL2 mRNA] (PMID 12540782)
- O(2)-vinyl-1-(pyrrolidin-1-yl)diazen-1-ium-1,2-diolate inhibits the reaction [Acetaminophen results in increased expression of CASP1 mRNA] (PMID 12540782)
- O(2)-vinyl-1-(pyrrolidin-1-yl)diazen-1-ium-1,2-diolate inhibits the reaction [Acetaminophen results in increased expression of CASP12 mRNA] (PMID 12540782)
- O(2)-vinyl-1-(pyrrolidin-1-yl)diazen-1-ium-1,2-diolate inhibits the reaction [Acetaminophen results in increased expression of CASP3 protein] (PMID 12540782)
- O(2)-vinyl-1-(pyrrolidin-1-yl)diazen-1-ium-1,2-diolate inhibits the reaction [Cadmium results in increased expression of CASP3 mRNA] (PMID 15010501)
- O(2)-vinyl-1-(pyrrolidin-1-yl)diazen-1-ium-1,2-diolate inhibits the reaction [Acetaminophen results in increased expression of CASP8 protein] (PMID 12540782)
- O(2)-vinyl-1-(pyrrolidin-1-yl)diazen-1-ium-1,2-diolate inhibits the reaction [1-Naphthylisothiocyanate results in increased expression of CCL3 mRNA] (PMID 15913567)
- O(2)-vinyl-1-(pyrrolidin-1-yl)diazen-1-ium-1,2-diolate inhibits the reaction [1-Naphthylisothiocyanate results in increased expression of CCND1 mRNA] (PMID 15913567)
- O(2)-vinyl-1-(pyrrolidin-1-yl)diazen-1-ium-1,2-diolate inhibits the reaction [Acetaminophen results in increased expression of CDH5 mRNA] (PMID 12540782)
- O(2)-vinyl-1-(pyrrolidin-1-yl)diazen-1-ium-1,2-diolate inhibits the reaction [Cadmium results in increased expression of CXCL1 mRNA] (PMID 15010501)
- O(2)-vinyl-1-(pyrrolidin-1-yl)diazen-1-ium-1,2-diolate inhibits the reaction [Cadmium results in increased expression of CXCL2 mRNA] (PMID 15010501)
- O(2)-vinyl-1-(pyrrolidin-1-yl)diazen-1-ium-1,2-diolate inhibits the reaction [1-Naphthylisothiocyanate results in increased expression of DAXX mRNA] (PMID 15913567)
- O(2)-vinyl-1-(pyrrolidin-1-yl)diazen-1-ium-1,2-diolate inhibits the reaction [Acetaminophen results in increased expression of DDIT3 mRNA] (PMID 12540782)
- O(2)-vinyl-1-(pyrrolidin-1-yl)diazen-1-ium-1,2-diolate inhibits the reaction [Cadmium results in increased expression of DDIT3 mRNA] (PMID 15010501)
- O(2)-vinyl-1-(pyrrolidin-1-yl)diazen-1-ium-1,2-diolate inhibits the reaction [Acetaminophen results in increased expression of DNAJB1 mRNA] (PMID 12540782)
- O(2)-vinyl-1-(pyrrolidin-1-yl)diazen-1-ium-1,2-diolate inhibits the reaction [1-Naphthylisothiocyanate results in increased expression of DNMT3A mRNA] (PMID 15913567)
- O(2)-vinyl-1-(pyrrolidin-1-yl)diazen-1-ium-1,2-diolate inhibits the reaction [1-Naphthylisothiocyanate results in increased expression of EGR1 mRNA] (PMID 15913567)
- O(2)-vinyl-1-(pyrrolidin-1-yl)diazen-1-ium-1,2-diolate inhibits the reaction [Acetaminophen results in increased expression of EGR1 mRNA] (PMID 12540782)
- O(2)-vinyl-1-(pyrrolidin-1-yl)diazen-1-ium-1,2-diolate inhibits the reaction [Acetaminophen results in increased expression of FADD mRNA] (PMID 12540782)
- O(2)-vinyl-1-(pyrrolidin-1-yl)diazen-1-ium-1,2-diolate inhibits the reaction [Acetaminophen results in increased expression of FASL mRNA] (PMID 12540782)
- O(2)-vinyl-1-(pyrrolidin-1-yl)diazen-1-ium-1,2-diolate inhibits the reaction [Acetaminophen results in increased expression of FASL protein] (PMID 12540782)
- O(2)-vinyl-1-(pyrrolidin-1-yl)diazen-1-ium-1,2-diolate inhibits the reaction [Acetaminophen results in increased expression of FOS mRNA] (PMID 12540782)
- O(2)-vinyl-1-(pyrrolidin-1-yl)diazen-1-ium-1,2-diolate promotes the reaction [1-Naphthylisothiocyanate results in increased expression of FOS mRNA] (PMID 15913567)
- O(2)-vinyl-1-(pyrrolidin-1-yl)diazen-1-ium-1,2-diolate inhibits the reaction [Acetaminophen results in increased expression of GADD45A mRNA] (PMID 12540782)
- O(2)-vinyl-1-(pyrrolidin-1-yl)diazen-1-ium-1,2-diolate inhibits the reaction [1-Naphthylisothiocyanate results in increased expression of GSR mRNA] (PMID 15913567)
- O(2)-vinyl-1-(pyrrolidin-1-yl)diazen-1-ium-1,2-diolate inhibits the reaction [1-Naphthylisothiocyanate results in increased expression of GSTA2 mRNA] (PMID 15913567)
- O(2)-vinyl-1-(pyrrolidin-1-yl)diazen-1-ium-1,2-diolate inhibits the reaction [Acetaminophen results in increased expression of HMOX1 mRNA] (PMID 12540782)
- O(2)-vinyl-1-(pyrrolidin-1-yl)diazen-1-ium-1,2-diolate inhibits the reaction [Cadmium results in increased expression of HMOX1 mRNA] (PMID 15010501)
- O(2)-vinyl-1-(pyrrolidin-1-yl)diazen-1-ium-1,2-diolate inhibits the reaction [1-Naphthylisothiocyanate results in increased expression of HSPA4 mRNA] (PMID 15913567)
- O(2)-vinyl-1-(pyrrolidin-1-yl)diazen-1-ium-1,2-diolate inhibits the reaction [Acetaminophen results in increased expression of HSPD1 mRNA] (PMID 12540782)
- O(2)-vinyl-1-(pyrrolidin-1-yl)diazen-1-ium-1,2-diolate inhibits the reaction [Cadmium results in increased expression of ICAM1 mRNA] (PMID 15010501)
- O(2)-vinyl-1-(pyrrolidin-1-yl)diazen-1-ium-1,2-diolate inhibits the reaction [Cadmium results in increased expression of IL6 mRNA] (PMID 15010501)
- O(2)-vinyl-1-(pyrrolidin-1-yl)diazen-1-ium-1,2-diolate inhibits the reaction [Acetaminophen results in increased expression of JUN mRNA] (PMID 12540782)
- O(2)-vinyl-1-(pyrrolidin-1-yl)diazen-1-ium-1,2-diolate inhibits the reaction [Cadmium results in increased expression of JUN mRNA] (PMID 15010501)
- O(2)-vinyl-1-(pyrrolidin-1-yl)diazen-1-ium-1,2-diolate inhibits the reaction [1-Naphthylisothiocyanate results in increased expression of KRT18 mRNA] (PMID 15913567)
- O(2)-vinyl-1-(pyrrolidin-1-yl)diazen-1-ium-1,2-diolate inhibits the reaction [1-Naphthylisothiocyanate results in increased expression of KRT8 mRNA] (PMID 15913567)
- O(2)-vinyl-1-(pyrrolidin-1-yl)diazen-1-ium-1,2-diolate inhibits the reaction [Acetaminophen results in increased expression of LIG1 mRNA] (PMID 12540782)
- O(2)-vinyl-1-(pyrrolidin-1-yl)diazen-1-ium-1,2-diolate inhibits the reaction [Acetaminophen results in increased expression of LTA mRNA] (PMID 12540782)
- O(2)-vinyl-1-(pyrrolidin-1-yl)diazen-1-ium-1,2-diolate inhibits the reaction [1-Naphthylisothiocyanate results in increased expression of MMP14 mRNA] (PMID 15913567)
- O(2)-vinyl-1-(pyrrolidin-1-yl)diazen-1-ium-1,2-diolate inhibits the reaction [Acetaminophen results in increased expression of MYC mRNA] (PMID 12540782)
- O(2)-vinyl-1-(pyrrolidin-1-yl)diazen-1-ium-1,2-diolate inhibits the reaction [Acetaminophen results in increased expression of NQO1 mRNA] (PMID 12540782)
- O(2)-vinyl-1-(pyrrolidin-1-yl)diazen-1-ium-1,2-diolate inhibits the reaction [Acetaminophen results in increased expression of OGG1 mRNA] (PMID 12540782)
- O(2)-vinyl-1-(pyrrolidin-1-yl)diazen-1-ium-1,2-diolate inhibits the reaction [Acetaminophen results in increased expression of POLR2K mRNA] (PMID 12540782)
- O(2)-vinyl-1-(pyrrolidin-1-yl)diazen-1-ium-1,2-diolate inhibits the reaction [Acetaminophen results in increased expression of RELA mRNA] (PMID 12540782)
- O(2)-vinyl-1-(pyrrolidin-1-yl)diazen-1-ium-1,2-diolate inhibits the reaction [1-Naphthylisothiocyanate results in increased expression of RIPK1 mRNA] (PMID 15913567)
- O(2)-vinyl-1-(pyrrolidin-1-yl)diazen-1-ium-1,2-diolate inhibits the reaction [1-Naphthylisothiocyanate results in increased expression of SLC22A2 mRNA] (PMID 15913567)
- O(2)-vinyl-1-(pyrrolidin-1-yl)diazen-1-ium-1,2-diolate inhibits the reaction [Acetaminophen results in increased expression of SQSTM1 mRNA] (PMID 12540782)
- O(2)-vinyl-1-(pyrrolidin-1-yl)diazen-1-ium-1,2-diolate inhibits the reaction [1-Naphthylisothiocyanate results in increased expression of THBS1 mRNA] (PMID 15913567)
- O(2)-vinyl-1-(pyrrolidin-1-yl)diazen-1-ium-1,2-diolate inhibits the reaction [Cadmium results in increased expression of THBS1 mRNA] (PMID 15010501)
- O(2)-vinyl-1-(pyrrolidin-1-yl)diazen-1-ium-1,2-diolate inhibits the reaction [Acetaminophen results in increased expression of TNFRSF1A mRNA] (PMID 12540782)
- O(2)-vinyl-1-(pyrrolidin-1-yl)diazen-1-ium-1,2-diolate inhibits the reaction [Acetaminophen results in increased expression of TNFRSF1B mRNA] (PMID 12540782)
- O(2)-vinyl-1-(pyrrolidin-1-yl)diazen-1-ium-1,2-diolate inhibits the reaction [Acetaminophen results in increased expression of UNG mRNA] (PMID 12540782)
- O(2)-vinyl-1-(pyrrolidin-1-yl)diazen-1-ium-1,2-diolate inhibits the reaction [Acetaminophen results in increased expression of VCAM1 mRNA] (PMID 12540782)
- O(2)-vinyl-1-(pyrrolidin-1-yl)diazen-1-ium-1,2-diolate inhibits the reaction [Acetaminophen results in increased expression of XPA mRNA] (PMID 12540782)
